Ptgis (MGI:MGI:1097156)
GO-CAM causal activity model. Organism: Mus musculus.

Annotated activities:
- Ptgis acts causally upstream of or within embryo implantation [PMID 10385625]
- Ptgis acts causally upstream of or within decidualization [PMID 10385625]
Other statements:
- Ptgis (located in cytoplasm) [PMID 10385625]
- Ptgis (located in nucleus) [PMID 10385625]